Organism: Mus musculus

Receptors in cell-cell communication lists:
- Dlg4 (MAGUK scaffold protein DLG4): listed by NicheNet v1; predicted

Ligand: Pcdh10